Type: protein
Organism: Homo sapiens

Curated causal relations that act on it:
ATF2 (Cyclic AMP-dependent transcription factor ATF-2) increases the expression of [this protein] by transcriptional regulation (indirect).
  Evidence (PMID 25055037; Homo sapiens, skeletal muscle satellite cell): The increased production of reactive oxygen species, subsequent induction of p38 MAPK (mitogen-activated protein kinase) and activation of an ATF2 (activating transcription factor 2)-binding site at the proximal promoter region of the [this protein] gene was found to be a major mechanism linking mitochondrial dysfunction with enhanced [this protein] gene transcription in myogenic cells.

ATF4 (Cyclic AMP-dependent transcription factor ATF-4) increases the expression of [this protein] by transcriptional regulation (indirect).
  Evidence (PMID 22233381; Homo sapiens): These results add [this protein] gene induction to the transcriptional programme initiated by increased levels of ATF4 and offer a new mechanism for the induction of the [this protein] gene expression under nutrient deprivation.

TFEB (Transcription factor EB) increases the expression of [this protein] by transcriptional regulation (indirect).
  Evidence (PMID 32978159): On the contrary, proteins increasing the most included those degraded by autophagy (e.g., SQSTM1/p62 and GABARAPL2

DNMT3A (DNA (cytosine-5)-methyltransferase 3A) represses the expression of [this protein] by transcriptional regulation (indirect).
  Evidence (PMID 29091029; Homo sapiens): Unbiased gene profiling studies revealed [this protein] as a key negatively regulated Dnmt3a target gene in adipocytes with concordant changes in DNA methylation at the [this protein] promoter region.

Regulated entity: FGF21
Identifier: Q9NSA1
Protein name: Fibroblast growth factor 21